Organism: Prochlorococcus marinus (strain NATL1A)

Sub-pathway: L-glutamate 5-semialdehyde from L-glutamate
Step 2 of 2: Gamma-glutamyl phosphate reductase, gene proA (NATL1_06461), UniProt A2C148, EC 1.2.1.41
  L-glutamate 5-semialdehyde + phosphate + NADP(+) = L-glutamyl 5-phosphate + NADPH + H(+) [RHEA:19541]
  Location: Cytoplasm
  Evidence for the pathway: by sequence model

Pathway: L-proline biosynthesis (amino-acid biosynthesis) in Prochlorococcus marinus (strain NATL1A).
